A KEGG ortholog group

## Pathways
- Ribosome (map03010)

## Functional classification
- KEGG Orthology (KO) > Brite Hierarchies > Protein families: genetic information processing > Ribosome
- Ribosome > Ribosomal proteins > Mitochondria/ Chloroplast > Large subunit
- Ribosomal proteins [br01610.html] > Ribosomal proteins in prokaryotes and eukaryotes

Name of this ortholog: large subunit ribosomal protein L46
KEGG ortholog K17427
Symbol: MRPL46

## Genes in model organisms
- Homo sapiens (human): MRPL46
- Mus musculus (house mouse): Mrpl46
- Drosophila melanogaster (fruit fly): mRpL46
- Caenorhabditis elegans (nematode): mrpl-46
- Saccharomyces cerevisiae (budding yeast): MRPL17
- Arabidopsis thaliana (thale cress): DECOY
- Rattus norvegicus (rat): Mrpl46
- Danio rerio (zebrafish): mrpl46
- Schizosaccharomyces pombe (fission yeast): mrpl17
- Oryza sativa japonica (Japanese rice): 4340823

## Cross-references
- GO: 0005762

## References
- Koc EC et al. The large subunit of the mammalian mitochondrial ribosome. Analysis of the complement of ribosomal proteins present. J Biol Chem 276:43958-69 (2001) PMID:11551941
